BOLA3 (Homo sapiens): relations recorded in Comparative Toxicogenomics Database
Pathway Commons computed the links between genes from records about chemicals. Many just mean that two genes share a chemical or a treatment in the cited papers.

BOLA3 has its state changed by AQP7 [PMID 11972053, 32406909]; AQP9 [PMID 11972053, 19341753, 32406909]; AS3MT [PMID 28537708, 32406909]; CTSL [PMID 23968587, 32406909]; GSTO1 [PMID 16930657, 32406909]; PNP [PMID 12928150, 19248796, 32406909]; SLCO1B1 [PMID 16479312, 32406909].
BOLA3 is affected by (+)-catechin [PMID 21882252]; 2-methylcholine [PMID 21179406]; 4-(N-nitrosomethylamino)-1-(3-pyridyl)butan-1-one [PMID 21882252]; CGP 52608 [PMID 28238834]; Lactic Acid [PMID 30851411]; aflatoxin B1 [PMID 27153756]; all-trans-retinoic acid [PMID 33167477]; aristolochic acid A [PMID 33212167]; arsenite(3-) [PMID 23974009, 32406909]; benzo[a]pyrene [PMID 21882252, 27901495]; bisphenol A [PMID 22576693, 25181051, 31601247, 32145629, 34947998]; chloropicrin [PMID 26352163]; cobalt dichloride [PMID 22941251]; copper(II) sulfate [PMID 19549813]; cyclosporin A [PMID 20106945, 25562108]; dexamethasone [PMID 25047013]; doxorubicin [PMID 29803840]; ethanol [PMID 29432896]; hydrogen peroxide [PMID 21179406]; sunitinib [PMID 31533062]; thapsigargin [PMID 22378314]; tunicamycin [PMID 22378314]; valproic acid [PMID 23179753, 25979313].
BOLA3 is in a complex with G3BP1; RORA.